HAT1 (SGD:S000005922)
GO-CAM causal activity model. Organism: Saccharomyces cerevisiae S288C.

Annotated activities:
- HAT1 has chromatin binding; part of double-strand break repair [direct assay: PMID 16612003]
- HAT1 has histone acetyltransferase activity [mutant phenotype: PMID 9575221]
- HAT1 acts in subtelomeric heterochromatin formation [genetic interaction: PMID 10982821]
Other statements:
- HAT1 (located in cytoplasm) [direct assay: PMID 9575221]
- HAT1 (located in nucleus) [direct assay: PMID 9575221]
- HAT1 (part of histone acetyltransferase complex) [direct assay: PMID 9575221]